Reaction: 2 L-Adrenalinequinone (MNXM164861) + 2 H2O (WATER) = 2 (R)-adrenaline (MNXM31772) + O2 (MNXM735438)
Not balanced or not checked.
Compounds:
- L-Adrenalinequinone (MNXM164861; sabiorkM:22728)
- H2O (WATER; mnx:WATER), H2O, charge 0, SMILES [H]O[H]
- (R)-adrenaline (MNXM31772; chebi:71406), C9H14NO3, charge 1, SMILES C[NH2+]C[C@H](O)C1=CC=C(O)C(O)=C1
- O2 (MNXM735438; chebi:15379), O2, charge 0, SMILES O=O

The same reaction in each source database:
- SABIO-RK: O2 + 2 L-Adrenaline = 2 H2O + 2 L-Adrenalinequinone

Names: tyrosinase
EC numbers: 1.14.18.1 (tyrosinase)
Source identifiers: SABIO-RK 7347
MetaNetX MNXR133390
